OBSL1 (obscurin-like 1)
Signalling relations curated in SPIKE. Organism: Homo sapiens.

Interacts with: ATG3 (IP) [PMID 20562859]